N-acetylmannosamine
Homo sapiens, Comparative Toxicogenomics Database, MeSH C002022

Interactions in context:
- CMAS protein affects the abundance of N-acetylmannosamine (PMID 27380425)
